Automatic matches of the figure's words to Homo sapiens gene names (unchecked): EGFR, PTEN, MTOR

Caption: A. The PI3K pathway is activated by signaling through receptor tyrosine kinases. PI3K is composed of a p85 regulatory subunit and a p110 catalytic subunit. Regulatory subunits are expressed by variants of the PIK3R1—3 genes. Catalytic subunits are expressed by PIK3CA, PIK3CB, and PIK2CD genes. PI3K phosphorylates and actives AKT. AKT1 and AKT2 are isoforms of AKT, which activates mTOR, a protein kinase that regulates many cell functions such as cell growth, proliferation, motility, and survival. PTEN is a tumor suppressor gene that negatively regulates the PI3K pathway. B. The MAPK/ERK pathway is activated by the cell surface receptor, EGFR. EGFR activates the small GTPase, RAS. The RAS family includes HRAS, KRAS and NRAS. RAS in turn activates RAF kinases, including ARAF, BRAF, and CRAF, which activate MAP2K, a kinase enzyme encoded by seven genes, MAP2K1—7. MAP2K phosphorylates MAPK, a protein kinase involved in many signaling cascades.
Paper: Association of PI3K Pathway Mutations with Early PET/CT Imaging Response after Radioembolization for Breast Cancer Liver Metastases: Results of a Single Center Retrospective Pilot Study. Amy R. Deipolyi, et al. J Vasc Interv Radiol. 2018 Sep;29(9):1226-1235. PMC6663492, F1
Pathway figure: Pathways that may impact radiosensitivity
